Ingenuity pathway analysis of processes related to Barrett’s transcriptome
Novel Ex Vivo Model to Examine the Mechanism and Relationship of Esophageal Microbiota and Disease. Samuel Cass, et al. Biomedicines. 2021 Feb;9(2):142. PMC7912808, F6

Automatic matches of the figure's words to Homo sapiens gene names (unchecked): SPINK1, HNF1A, CIP2A, CEBPA, HNF4A, SMARCA4, TLR4, BIK, RHO
